tRNA containing N2-methylguanine (cpd12484) in ModelSEED biochemistry

formula C21H28N5O20P3R2, charge -4, mass 766.0

Synonyms: tRNA-Containing-N2-Methylguanine

KEGG C04158

Formed in:
- S-Adenosyl-L-methionine + tRNA <=> S-Adenosyl-homocysteine + tRNA containing N2-methylguanine (rxn05865, EC 2.1.1.32)
- S-Adenosyl-L-methionine + tRNA guanine <=> S-Adenosyl-homocysteine + H+ + tRNA containing N2-methylguanine (rxn11549)
- S-Adenosyl-L-methionine + Some-tRNA <=> S-Adenosyl-homocysteine + tRNA containing N2-methylguanine (rxn29926, EC 2.1.1.32)
- S-Adenosyl-L-methionine + tRNA-Holder <=> S-Adenosyl-homocysteine + tRNA containing N2-methylguanine (rxn29932, EC 2.1.1.32)